Organism: Xanthomonas campestris pv. campestris (strain ATCC 33913 / DSM 3586 / NCPPB 528 / LMG 568 / P 25)

Member: Ethanolamine ammonia-lyase small subunit, gene eutC (XCC2261), UniProt Q8P8I0, EC 4.3.1.7
  ethanolamine = acetaldehyde + NH4(+) [RHEA:15313]
  Cofactors: adenosylcob(III)alamin
  Location: Bacterial microcompartment
  Evidence for the pathway: by sequence model

Pathway: ethanolamine degradation (amine and polyamine degradation) in Xanthomonas campestris pv. campestris (strain ATCC 33913 / DSM 3586 / NCPPB 528 / LMG 568 / P 25).
